Organism: Pseudomonas aeruginosa (strain ATCC 15692 / DSM 22644 / CIP 104116 / JCM 14847 / LMG 12228 / 1C / PRS 101 / PAO1)

Sub-pathway: precorrin-2 from uroporphyrinogen III
Step 1 of 1: Uroporphyrinogen-III C-methyltransferase, gene cobA (PA1778), UniProt Q9I2W4, EC 2.1.1.107
  uroporphyrinogen III + 2 S-adenosyl-L-methionine => precorrin-2 + 2 S-adenosyl-L-homocysteine + H(+) [RHEA:32459]
  Function: Catalyzes the two successive C-2 and C-7 methylation reactions involved in the conversion of uroporphyrinogen III to precorrin-2 via the intermediate formation of precorrin-1. It is a step in the biosynthesis of both cobalamin (vitamin B12) and siroheme.
  Evidence for the pathway: by similarity
Step 1 of 1: Siroheme synthase, gene cysG (PA2611), UniProt Q9I0M7, EC 2.1.1.107, 1.3.1.76, 4.99.1.4
  uroporphyrinogen III + 2 S-adenosyl-L-methionine = precorrin-2 + 2 S-adenosyl-L-homocysteine + H(+) [RHEA:32459]
  precorrin-2 + NAD(+) = sirohydrochlorin + NADH + 2 H(+) [RHEA:15613]
  siroheme + 2 H(+) = sirohydrochlorin + Fe(2+) [RHEA:24360]
  Function: Multifunctional enzyme that catalyzes the SAM-dependent methylations of uroporphyrinogen III at position C-2 and C-7 to form precorrin-2 via precorrin-1. Then it catalyzes the NAD-dependent ring dehydrogenation of precorrin-2 to yield sirohydrochlorin. Finally, it catalyzes the ferrochelation of sirohydrochlorin to yield siroheme.
  Evidence for the pathway: by sequence model

Sub-pathway: sirohydrochlorin from precorrin-2
Step 1 of 1: Siroheme synthase, gene cysG (PA2611), UniProt Q9I0M7, EC 2.1.1.107, 1.3.1.76, 4.99.1.4
  uroporphyrinogen III + 2 S-adenosyl-L-methionine = precorrin-2 + 2 S-adenosyl-L-homocysteine + H(+) [RHEA:32459]
  precorrin-2 + NAD(+) = sirohydrochlorin + NADH + 2 H(+) [RHEA:15613]
  siroheme + 2 H(+) = sirohydrochlorin + Fe(2+) [RHEA:24360]
  Function: Multifunctional enzyme that catalyzes the SAM-dependent methylations of uroporphyrinogen III at position C-2 and C-7 to form precorrin-2 via precorrin-1. Then it catalyzes the NAD-dependent ring dehydrogenation of precorrin-2 to yield sirohydrochlorin. Finally, it catalyzes the ferrochelation of sirohydrochlorin to yield siroheme.
  Evidence for the pathway: by sequence model

Sub-pathway: siroheme from sirohydrochlorin
Step 1 of 1: Siroheme synthase, gene cysG (PA2611), UniProt Q9I0M7, EC 2.1.1.107, 1.3.1.76, 4.99.1.4
  uroporphyrinogen III + 2 S-adenosyl-L-methionine = precorrin-2 + 2 S-adenosyl-L-homocysteine + H(+) [RHEA:32459]
  precorrin-2 + NAD(+) = sirohydrochlorin + NADH + 2 H(+) [RHEA:15613]
  siroheme + 2 H(+) = sirohydrochlorin + Fe(2+) [RHEA:24360]
  Evidence for the pathway: by sequence model

Pathway: siroheme biosynthesis (porphyrin-containing compound metabolism) in Pseudomonas aeruginosa (strain ATCC 15692 / DSM 22644 / CIP 104116 / JCM 14847 / LMG 12228 / 1C / PRS 101 / PAO1).
